# LMO2 (LIM domain only 2)

Organism: Homo sapiens
Source: TRRUST v2
Content: regulatory links found by sentence-based text mining and checked by hand

Activated targets (3):
- FGF2 (fibroblast growth factor 2): PMID 20955387
- ERG (ETS transcription factor ERG): PMID 21536859
- NFATC1 (nuclear factor of activated T cells 1): PMID 22517897

Repressed targets (4):
- GYPA (glycophorin A (MNS blood group)): PMID 18844071
- LEF1 (lymphoid enhancer binding factor 1): PMID 22517897
- ZEB1 (zinc finger E-box binding homeobox 1): PMID 20731704
- CDH1 (cadherin 1): PMID 17167821

Targets, direction not stated (3):
- ANGPT2 (angiopoietin 2): PMID 22792348
- ELK1 (ETS transcription factor ELK1): PMID 22517897
- LYL1 (LYL1 basic helix-loop-helix family member): PMID 19608273
